pax2a (ZFIN:ZDB-GENE-990415-8)
GO-CAM causal activity model. Organism: Danio rerio.

Annotated activities:
- pax2a acts causally upstream of or within cilium assembly [mutant phenotype: PMID 27903883]
- pax2a acts causally upstream of or within cell fate specification [mutant phenotype: PMID 14579372]
- pax2a acts causally upstream of or within midbrain development [mutant phenotype: PMID 12917294]
- pax2a acts causally upstream of or within pronephros development [mutant phenotype: PMID 10769233]
- pax2a acts causally upstream of or within cerebellum formation [mutant phenotype: PMID 12591239]
- pax2a acts causally upstream of or within hindbrain development [mutant phenotype: PMID 15281067]
- pax2a acts causally upstream of or within otic placode formation [genetic interaction: PMID 15459102]
- pax2a acts causally upstream of or within pronephros morphogenesis [mutant phenotype: PMID 22274699]
- pax2a acts causally upstream of or within embryonic camera-type eye morphogenesis [genetic interaction: PMID 19171890]
- pax2a acts causally upstream of or within vestibular receptor cell development [mutant phenotype: PMID 17013878]
- pax2a acts causally upstream of or within pronephric glomerulus morphogenesis [mutant phenotype: PMID 22274699]
- pax2a acts causally upstream of or within cerebellum development [mutant phenotype: PMID 9007239]
- pax2a acts causally upstream of or within anterior/posterior pattern specification [mutant phenotype: PMID 14579372]
- pax2a acts causally upstream of or within anterior/posterior pattern specification involved in pronephros development [genetic interaction: PMID 23160512]
- pax2a acts causally upstream of or within locus ceruleus development [mutant phenotype: PMID 10595509]
- pax2a acts causally upstream of or within embryonic pattern specification [mutant phenotype: PMID 12889061]
- pax2a acts causally upstream of or within inner ear receptor cell differentiation [mutant phenotype: PMID 10572043]
- pax2a acts causally upstream of or within glial cell development [mutant phenotype: PMID 30924555]
- pax2a acts causally upstream of or within thyroid gland development [mutant phenotype: PMID 16680726]
- pax2a acts causally upstream of or within peripheral nervous system development [genetic interaction: PMID 21215261]
- pax2a acts causally upstream of or within kidney development [mutant phenotype: PMID 9007249]
- pax2a acts causally upstream of or within midbrain-hindbrain boundary development [mutant phenotype: PMID 12591239]
- pax2a acts causally upstream of or within retina development in camera-type eye [mutant phenotype: PMID 30924555]
- pax2a has sequence-specific DNA binding [direct assay: PMID 8900176]
Other statements:
- pax2a (located in nucleus) [direct assay: PMID 1361000]